A KEGG ortholog group

## Diseases
  Blue cone monochromacy (H00974)
  Colorblindness (H00976)

## Functional classification
  KEGG Orthology (KO) > Brite Hierarchies > Protein families: signaling and cellular processes > G protein-coupled receptors
  G protein-coupled receptors > Rhodopsin family > Vision > Opsin

This ortholog is long/medium wavelength-sensitive opsin.
KEGG ortholog K04251
Symbol: OPN1LW, OPN1MW

## Genes in model organisms
  Homo sapiens (human): OPN1MW3, OPN1MW, OPN1LW, OPN1MW2
  Mus musculus (house mouse): Opn1mw
  Rattus norvegicus (rat): Opn1mw
  Danio rerio (zebrafish): parapinopsina, opn1lw1, parapinopsinb, opn1lw2

## Cross-references
  GO: 0008020
  TC: 9.A.14.1.1

## References
  Nathans J et al. Molecular genetics of human color vision: the genes encoding blue, green, and red pigments. Science 232:193-202 (1986) PMID:2937147
